# Hsp90-cdc-37-aha-1 complex
Organism: Caenorhabditis elegans
Complex Portal accession: CPX-4002
Also called: daf-21-cdc-37-aha-1 complex; Hsp90/daf-21-cdc-37-aha-1 complex

A chaperone complex that may be required for the proper folding, maturation and stabilization of target protein. Most likely plays a role in the maturation of protein kinases. Aha-1 has a strong affinity for Hsp90/daf-21, and aha-1 binding to the Hsp90-cdc37 complex relieves ATPase hydrolysis inhibition and eventually displaces cdc-37.

Properties: Ternary complex. Cdc-37 binds its target proteins via its N-terminus and the daf-21/Hsp90 subunit via its central domain. Binding of cdc-37 to daf-21/Hsp90 blocks the ATP binding site on daf-21/Hsp90.

Gene Ontology: protein folding chaperone (GO:0044183); protein maturation (GO:0051604); chaperone complex (GO:0101031)

Components:
cdc-37 (Probable Hsp90 co-chaperone cdc37, UniProt O02108), 1 copy
aha-1 (Aryl hydrocarbon receptor nuclear translocator homolog, UniProt O02219)
hsp-90 (Heat shock protein 90, UniProt Q18688), 2 copies

Evidence: biological system reconstruction evidence based on inference from background scientific knowledge used in manual assertion (ECO:0005547)
References: PMID 20880838